EC 3.2.1.37, xylan 1,4-beta-xylosidase (SABIO-RK enzyme)
Other names: 4-beta-D-xylan xylohydrolase; xylobiase; beta-xylosidase; exo-1,4-beta-xylosidase; beta-D-xylopyranosidase; beta-xylosidase; beta-xylosidase; exo-1,4-xylosidase; exo-1,4-beta-D-xylosidase; 1,4-beta-D-xylan xylohydrolase
Class: Hydrolases > Glycosidases > Hydrolysing O-glycosyl compounds

Reactions measured:
- D-Xylose + 1,4-beta-D-Xylan <-> H2O + 1,4-beta-D-Xylan
- H2O + p-Nitrophenyl-beta-D-xylopyranoside <-> D-Xylose + p-Nitrophenol
- H2O + 2,5-Dinitrophenyl-beta-D-xylopyranoside <-> beta-D-Xylose + 2,5-Dinitrophenol
- H2O + 2-Naphthyl-beta-D-xylopyranoside <-> beta-D-Xylose + beta-Naphthol
- H2O + 3,4-Dimethylphenyl-beta-D-xylopyranoside <-> beta-D-Xylose + 3,4-Dimethylphenol
- H2O + 3,4-Dinitrophenyl-beta-D-xylopyranoside <-> beta-D-Xylose + 3,4-Dinitrophenol
- H2O + 3-Nitrophenyl-beta-D-xylopyranoside <-> beta-D-Xylose + 3-Nitrophenol
- H2O + 4-Bromophenyl-beta-D-xylopyranoside <-> beta-D-Xylose + 4-Bromophenol
- H2O + 4-Methylumbelliferyl-beta-D-xylopyranoside <-> beta-D-Xylose + 4-Methylumbelliferone
- H2O + p-Nitrophenyl-beta-D-xylopyranoside <-> beta-D-Xylose + p-Nitrophenol
- H2O + 2,5-Dinitrophenyl-beta-D-xylopyranoside <-> D-Xylose + 2,5-Dinitrophenol
- H2O + 3,4-Dinitrophenyl-beta-D-xylopyranoside <-> D-Xylose + 3,4-Dinitrophenol
- H2O + N(omega)-(L-Arginino)nitronate <-> D-Xylose + 2,4,6-Trichlorophenol
- H2O + 2,4,6-Trichlorophenyl-beta-D-xylopyranoside <-> D-Xylose + o-Nitrophenol
- H2O + 3-Nitrophenyl-beta-D-xylopyranoside <-> D-Xylose + 3-Nitrophenol
- H2O + 2-Nitrophenyl-beta-D-xylopyranoside <-> D-Xylose + o-Nitrophenol
- H2O + 2,4,6-Trichlorophenyl-beta-D-xylopyranoside <-> D-Xylose + 2,4,6-Trichlorophenol
- H2O + p-Nitrophenyl-beta-D-glucoside <-> beta-D-Glucose + p-Nitrophenol
- H2O + 4-o-Methoxyphenyl-beta-D-xylopyranoside <-> beta-D-Xylose + 4-o-Methoxyphenol
- H2O + 2,4-Dinitrophenyl-beta-D-xylopyranoside <-> beta-D-Xylose + 2,4-Dinitrophenol
- H2O + 4-Nitrophenyl-alpha-L-arabinopyranoside <-> alpha-L-Arabinose + p-Nitrophenol
- H2O + Xylobiose <-> 2 beta-D-Xylose
- H2O + Xylotriose <-> beta-D-Xylose + Xylobiose
- H2O + Xylotetraose <-> beta-D-Xylose + Xylotriose
- H2O + Xylopentaose <-> beta-D-Xylose + Xylotetraose
- H2O + Xylohexaose <-> beta-D-Xylose + Xylopentaose